Taar9: innate immunity interactions
Curated in InnateDB. Organism: Mus musculus.

- Complex of 291 interactors (physical association; G3bp1 rna, Mug1 rna, Sepsecs rna, Kif24 rna, Rtn3 rna, Tmem210 rna, Bpifb5 rna, Bcas1 rna, Mamld1 rna, 4933411K16Rik rna, Mfge8 rna, Tead3 rna, Cope rna, P4htm rna, Dnttip1 rna, Rab11fip2 rna, Dnajc10 rna, Src rna, Fbxo28 rna, Fstl4 rna, Mrpl15 rna, Zc3h10 rna, Mob3b rna, Mt4 rna, Bdkrb1 rna, Hmox1 rna, 6030452D12Rik rna, Ubr3 rna, Ikbke rna, Ctnna1 rna, Dcaf7 rna, Kndc1 rna, Camk1g rna, Dcaf5 rna, Hira rna, Ranbp2 rna, Kpnb1 rna, Mink1 rna, BC025446 rna, 1700019G17Rik rna, Ddx17 rna, Taar9 rna, Pgf rna, Mapk8ip2 rna, Rps2 rna, Slc25a4 rna, Chid1 rna, Slc25a1 rna, Pycrl rna, Tmprss3 rna, Gm6460 rna, Draxin rna, Tnxb rna, Fus rna, Rangap1 rna, Stk17b rna, Gtpbp6 rna, Fgfr4 rna, Miox rna, 2310061C15Rik rna, Tnrc6c rna, Nlrc5 rna, Epn1 rna, Dlst rna, Neu1 rna, Asb13 rna, Rere rna, Luc7l2 rna, Srsf1 rna, Ccnc rna, Ebf4 rna, Chd4 rna, Mknk2 rna, Hadh rna, Scarf2 rna, 2310036O22Rik rna, Acsf2 rna, Cxcr4 rna, Ddi2 rna, Mtch2 rna, Zfp692 rna, Ifngr2 rna, March6 rna, Rundc3a rna, Snhg3 rna, Kpna2 rna, Sox15 rna, BC005537 rna, Hdac10 rna, Pcsk7 rna, Npm3 rna, Pfkl rna, Gabarap rna, Serpina10 rna, Ddx51 rna, Sdk2 rna, Csnk1g2 rna, Pi4ka rna, Rnf115 rna, Sumo3 rna, Gnpat rna, Masp2 rna, Tbrg4 rna, Vamp2 rna, Sdf2l1 rna, Alg9 rna, Cth rna, Parvg rna, Tssk5 rna, Sh3rf1 rna, Zranb2 rna, Sec24c rna, Recql5 rna, Psmd6 rna, Parl rna, Rsl24d1 rna, Rnf5 rna, Mdn1 rna, Rab4b rna, Rexo1 rna, Thumpd3 rna, Atp13a2 rna, Pou2af1 rna, Timm23 rna, Chd3 rna, Tmbim6 rna, Ifrd2 rna, Srsf5 rna, Gnas rna, Smg5 rna, Hnrnpab rna, Mal rna, Pex19 rna, Srpr rna, Rnf4 rna, Olfr1163 rna, Traf2 rna, Bap1 rna, Aspa rna, Shisa5 rna, Acaca rna, Ddx50 rna, Olfr684 rna, Rbx1 rna, Coq6 rna, Dtnb rna, Eif4g1 rna, Morc2a rna, Opn5 rna, Anapc2 rna, Lrrc33 rna, Rabggtb rna, Pdia6 rna, Tcf3 rna, Glt8d1 rna, Wdr61 rna, Inhbb rna, Adnp2 rna, Ilf3 rna, Ubp1 rna, Ranbp3 rna, R3hdm1 rna, Mcm7 rna, Xrn2 rna, Hiat1 rna, Mcm4 rna, Pa2g4 rna, P2rx4 rna, Dand5 rna, Slc29a1 rna, Elovl1 rna, Ccna2 rna, Rbm38 rna, Dtymk rna, Appbp2 rna, ORF61 rna, Mef2d rna, Mkrn1 rna, Tkt rna, Ddx49 rna, Dgkz rna, Amy1 rna, Nat10 rna, Ankzf1 rna, Cabin1 rna, Ptp4a2 rna, Lactb2 rna, Pml rna, Imp3 rna, Polr2d rna, Bst2 rna, Emd rna, 2010204K13Rik rna, D4Wsu53e rna, Lrrc71 rna, Rcl1 rna, Arhgap23 rna, Ahcy rna, Bhlhe40 rna, Cyb5r1 rna, Bag3 rna, Ivns1abp rna, Lphn1 rna, Ak2 rna, Spcs3 rna, Tug1 rna, Nedd8 rna, B4galt1 rna, Pitpnm2 rna, 2410001C21Rik rna, Actc1 rna, Rasal1 rna, Rnf123 rna, TDPOZ1 rna, 1300001I01Rik rna, Xrcc6bp1 rna, Rer1 rna, Cyb5b rna, Pcnp rna, Stmn1 rna, Nup62 rna, Gna11 rna, Ncapd2 rna, Dpp7 rna, Vipas39 rna, Arfgap1 rna, Cd72 rna, Mll2 rna, Klhdc2 rna, Mll3 rna, Rmnd1 rna, 2810008D09Rik rna, Wdr77 rna, Slc35c2 rna, Tlk2 rna, Pdcd6 rna, Irf3 rna, Rgl2 rna, Rrnad1 rna, Clk1 rna, BC005624 rna, Zcchc17 rna, Fermt3 rna, Dync1li1 rna, Ing4 rna, Ace rna, Mettl22 rna, Tef rna, Dnaja3 rna, Pafah1b3 rna, Pdcd11 rna, Atp2a1 rna, Sall1 rna, Ctsa rna, Atg4d rna, Rbm6 rna, Slc25a12 rna, Psmb7 rna, Dctn2 rna, Ino80 rna, Chtop rna, Fbxl3 rna, Bmi1 rna, Csnk1d rna, Arl1 rna, Clcn4-2 rna, Tuba3a rna, Oxct1 rna, Trim25 rna, Tbc1d23 rna, Pnp rna, Mbtd1 rna, Trim11 rna, Akt3 rna, Kif1c rna, Prpsap1 rna, Smap2 rna, Larp1 rna, Olfr456 rna, Supt4h1 rna, Spata2 rna, Uhrf1bp1l rna, Sae1 rna). rna immunoprecipitation, B cell, spleen, PMID 23553835